MNXR181468: alcohol dehydrogenase [NAD(P)+]

Reaction: H(+) (MNXM1) + NADPH (MNXM738702) + triacontanal (MNXM87693) = NADP(+) (MNXM5) + triacontan-1-ol (MNXM87692)
Mass and charge balanced.
Compounds:
- H(+) (MNXM1; mnx:PROTON), H, charge 1, SMILES [H+]
- NADPH (MNXM738702; chebi:57783), C21H26N7O17P3, charge -4, SMILES NC(=O)C1=CN([C@@H]2O[C@H](COP(=O)([O-])OP(=O)([O-])OC[C@H]3O[C@@H](N4C=NC5=C4N=CN=C5N)[C@H](OP(=O)([O-])[O-])[C@@H]3O)[C@@H](O)[C@H]2O)C=CC1
- triacontanal (MNXM87693; chebi:84946), C30H60O, charge 0, SMILES CCCCCCCCCCCCCCCCCCCCCCCCCCCCCC=O
- NADP(+) (MNXM5; chebi:58349), C21H25N7O17P3, charge -3, SMILES NC(=O)C1=CC=C[N+]([C@@H]2O[C@H](COP(=O)([O-])OP(=O)([O-])OC[C@H]3O[C@@H](N4C=NC5=C4N=CN=C5N)[C@H](OP(=O)([O-])[O-])[C@@H]3O)[C@@H](O)[C@H]2O)=C1
- triacontan-1-ol (MNXM87692; chebi:28409), C30H62O, charge 0, SMILES CCCCCCCCCCCCCCCCCCCCCCCCCCCCCCO
EC numbers: 1.1.1.71 (alcohol dehydrogenase [NAD(P)(+)])

The same reaction in each source database:
- ModelSEED rxn36141 (alcohol dehydrogenase [NAD(P)+]; ALCOHOL-DEHYDROGENASE-NADP+-RXN.c.metaexp.CPD-7877_CPD-7888_NADP_NADPH; alcohol dehydrogenase [NAD(P)]; alcohol:NAD(P)+ oxidoreductase; aldehyde reductase (NADPH/NADH); retinal reductase): NADP + 1-Triacontanol = NADPH + H+ + triacontanal
